MNXR116561: reaction in the MetaNetX namespace

Reaction: adenosine 3',5'-bisphosphate + H(+) + 24-epicathasterone-3-O-sulfate = 3'-phosphoadenylyl sulfate + 24-epicathasterone
Mass and charge balanced.
EC numbers: 2.8.2

The same reaction in each source database:
- MetaCyc RXN-10879: 3'-phosphoadenylyl-sulfate + 24-epicathasterone => adenosine 3',5'-bisphosphate + 24-epicathasterone-3-O-sulfate + H+
